Disease: RTT
Species: Homo sapiens
Database: PhosphoSitePlus disease-associated sites

Proteins with other changes (1):
- MECP2 (methyl-CpG binding protein 2): T158-p mutation of site; PMID 27064487
